Compound: kappa-Carrageenan
KEGG compound C02607

## Properties
- Formula: (C12H17O13SR)n

## Cross-references
- CAS: 11114-20-8
- PubChem: 5594
- ChEBI: 10583
